6-methylflavone
organism not stated, Comparative Toxicogenomics Database, MeSH C493089

6-methylflavone results in decreased activity of protein:
- SLC22A2 (PMID 37057715)
